RHEA:61356: methotrexate(in) + ATP + H2O = methotrexate(out) + ADP + phosphate + H(+)

Participants:
- methotrexate [methotrexate(2−)] (inside): CHEBI:50681; formula C20H20N8O5, charge -2; SMILES CN(Cc1cnc2nc(N)nc(N)c2n1)c1ccc(C(=O)N[C@@H](CCC(=O)[O-])C(=O)[O-])cc1
- ATP [ATP(4−)]: CHEBI:30616; formula C10H12N5O13P3, charge -4; SMILES Nc1ncnc2c1ncn2[C@@H]1O[C@H](COP(=O)([O-])OP(=O)([O-])OP(=O)([O-])[O-])[C@@H](O)[C@H]1O
- H2O [water]: CHEBI:15377; formula H2O, charge 0; SMILES O
- methotrexate [methotrexate(2−)] (outside): CHEBI:50681; formula C20H20N8O5, charge -2; SMILES CN(Cc1cnc2nc(N)nc(N)c2n1)c1ccc(C(=O)N[C@@H](CCC(=O)[O-])C(=O)[O-])cc1
- ADP [ADP(3−)]: CHEBI:456216; formula C10H12N5O10P2, charge -3; SMILES Nc1ncnc2c1ncn2[C@@H]1O[C@H](COP(=O)([O-])OP(=O)([O-])[O-])[C@@H](O)[C@H]1O
- phosphate [hydrogenphosphate]: CHEBI:43474; formula HO4P, charge -2; SMILES O=P([O-])([O-])O
- H(+) [hydron]: CHEBI:15378; formula H, charge 1; SMILES [H+]
Reaction SMILES (left to right): CN(CC1=C\N=C2\N=C(N)N=C(N)\C2=N\1)C1=CC=C(C(=O)N[C@@H](CCC(=O)[O-])C(=O)[O-])C=C1.NC1=NC=NC2=C1N=CN2[C@@H]1O[C@H](COP(=O)([O-])OP(=O)([O-])OP(=O)([O-])[O-])[C@@H](O)[C@H]1O.[H]O[H]>>CN(CC1=C\N=C2\N=C(N)N=C(N)\C2=N\1)C1=CC=C(C(=O)N[C@@H](CCC(=O)[O-])C(=O)[O-])C=C1.NC1=NC=NC2=C1N=CN2[C@@H]1O[C@H](COP(=O)([O-])OP(=O)([O-])[O-])[C@@H](O)[C@H]1O.O=P([O-])([O-])O.[H+]
Status: approved, transport across a membrane, chemically balanced.

Enzymes curated in Swiss-Prot (9 proteins, 6 organisms):
- Homo sapiens (Human): ABCC4, ATP-binding cassette sub-family C member 4 (O15439; experimental; PMID:12036927); ABCG2, Broad substrate specificity ATP-binding cassette transporter ABCG2 (Q9UNQ0; physiological direction left-to-right; experimental; PMID:12682043)
- Bos taurus (Bovine): ABCG2, Broad substrate specificity ATP-binding cassette transporter ABCG2 (Q4GZT4; physiological direction left-to-right; by similarity)
- Macaca mulatta (Rhesus macaque): ABCG2, Broad substrate specificity ATP-binding cassette transporter ABCG2 (Q5MB13; physiological direction left-to-right; by similarity)
- Mus musculus (Mouse): Abcc4, ATP-binding cassette sub-family C member 4 (E9Q236; by similarity); Abcg2, Broad substrate specificity ATP-binding cassette transporter ABCG2 (Q7TMS5; physiological direction left-to-right; by similarity)
- Rattus norvegicus (Rat): Abcc4, ATP-binding cassette subfamily C member 4 (F1M3J4; by similarity); Abcg2, Broad substrate specificity ATP-binding cassette transporter ABCG2 (Q80W57; physiological direction left-to-right; by similarity)
- Sus scrofa (Pig): ABCG2, Broad substrate specificity ATP-binding cassette transporter ABCG2 (Q8MIB3; physiological direction left-to-right; by similarity)

Literature: PMID:12682043
